Type: protein
Organism: Homo sapiens

Targets:
[this protein] up-regulates Metastasis (phenotype) (indirect). PMID 35022267
[this protein] up-regulates the activity of Epithelial-mesenchymal_transition (phenotype) by binding. PMID 35022267
[this protein] up-regulates the activity of [this protein] by phosphorylation at Tyr779, Tyr821, Tyr866. PMID 9178760
[this protein] up-regulates the activity of EGFR by phosphorylation at Tyr1197. PMID 25873175
[this protein] stabilizes MLKL by phosphorylation at Tyr376. PMID 31230815
[this protein] up-regulates the activity of NEDD9 by phosphorylation. PMID 32681075
[this protein] up-regulates the quantity of TNS2 by phosphorylation at Tyr483. PMID 30419905
[this protein] up-regulates the activity of YES1 by phosphorylation at Tyr426. PMID 33941853
[this protein] down-regulates the activity of ERBB2 by phosphorylation. PMID 20818175

Regulator: AXL
Identifier: P30530
Protein name: Tyrosine-protein kinase receptor UFO